Reaction: 3,5-Dehydroshikimate <=> Gallate
KEGG reaction R12886

Equation
3,5-Dehydroshikimate <=> Gallate

Compounds
- Gallate (C01424, C7H6O5)
- 3,5-Dehydroshikimate (C22438, C7H6O5)

Pathways
- Biosynthesis of various plant secondary metabolites (map00999)

Comment
- spontaneous

References
- Muir RM et al. Mechanism of gallic acid biosynthesis in bacteria (Escherichia coli) and walnut (Juglans regia). Plant Mol Biol 75:555-65 (2011) PMID:21279669
